Fadrozole
Melanotaenia fluviatilis, Comparative Toxicogenomics Database, MeSH D017316

Fadrozole results in increased expression of mRNA:
- CYP19A1A (PMID 24898176)

Fadrozole affects the expression of mRNA:
- CYP19A1B (PMID 24898176)
